impdh1a (ZFIN:ZDB-GENE-040704-15)
GO-CAM causal activity model. Organism: Danio rerio.

Annotated activities:
- impdh1a acts causally upstream of or within eye development [PMID 25714999]
- impdh1a acts causally upstream of or within developmental pigmentation [PMID 25714999]